Compound: 2,6-Dimethylhexestrol
KEGG compound C15219
Also called: 4-[1-Ethyl-2-(4-hydroxyphenyl)butyl]-3,5-dimethylphenol

Properties
- Formula: C20H26O2
- Exact mass: 298.1933
- Mol weight: 298.4192

Cross-references
- PubChem: 17396216
- ChEBI: 79731
- NIKKAJI: J2.790.815B
